Organism: Homo sapiens
Source: HumanCyc (gene list; steps from MetaCyc)

Steps:
1. L-isoleucine + 2-oxoglutarate => L-glutamate + (3S)-3-methyl-2-oxopentanoate (EC 2.6.1.42)
2. (3S)-3-methyl-2-oxopentanoate + NAD+ + coenzyme A <=> 2-methylbutanoyl-CoA + NADH + CO2 (EC 1.2.1.25)
   enzyme: 3-methyl-2-oxopentanoate dehydrogenase, encoded by BCKDHB + BCKDHA + DBT + DLD
3. 2-methylbutanoyl-CoA + an oxidized electron-transfer flavoprotein + H+ => (E)-2-methylcrotonoyl-CoA + a reduced electron-transfer flavoprotein (EC 1.3.8.5)
4. (E)-2-methylcrotonoyl-CoA + H2O => (2S,3S)-3-hydroxy-2-methylbutanoyl-CoA (EC 4.2.1.17)
5. NAD+ + (2S,3S)-3-hydroxy-2-methylbutanoyl-CoA => H+ + NADH + 2-methylacetoacetyl-CoA (EC 1.1.1.178)
   enzyme: 3-hydroxy-2-methylbutyryl-CoA dehydrogenase, encoded by HSD17B10
6. 2-methylacetoacetyl-CoA + coenzyme A <=> propanoyl-CoA + acetyl-CoA (EC 2.3.1.16)
   enzyme: 2-methylacetoacetyl-CoA thiolase, encoded by ACAT1; activated by K+ (allosteric)

Genes (11): BCKDHB, BCKDHA, DBT, DLD, HSD17B10, ACAT1, ACADSB, ACAT2, BCAT1, BCAT2, ECHS1

This is the pathway L-isoleucine degradation

Identifier: ILEUDEG-PWY
Pathway class: L-isoleucine Degradation
Linked pathways: propanoyl-CoA -> methylmalonyl pathway
Expected taxonomic range: Eukaryota; Archaea; Bacteria
References: PMID 4150713, 773366

Summary (from the reference record of this pathway):
L-isoleucine is one of the three main branched chain amino acids (BCAAs), along with L-leucine and L-valine. The catabolic pathways of the BCAAs can be divided into two sequential series of reactions, referred to as the common pathway and the distal pathway.

The common pathway includes the enzymes branched-chain-amino-acid aminotransferase, branched-chain α-keto acid dehydrogenase complex, and 2-methylacyl-CoA dehydrogenase. These three enzymes catalyze the conversion of all three BCAAs to their respective acyl-CoA derivatives (methylacrylyl-CoA, 3-methylcrotonyl-CoA, and (E)-2-methylcrotonoyl-CoA for L-valine, L-leucine, and L-isoleucine, respectively), though the intermediates formed by these enzymes are different for the different amino acids. The distal parts of the pathways are completely different for the three BCAAs, and comprise enzymes specific for each amino acid [PMID 773366].

This Isoleucine degradation pathway is wide spread, and is found in many microorganisms, higher plants, and animals (including mammals).

The catabolism of L-isoleucine begins with its transamination to (S)-3-methyl-2-oxopentanoate, followed by oxidative decarboxylation to 2-methylbutanoyl-CoA. 2-methylbutanoyl-CoA then undergoes a four-step β oxidation process, involving dehydrogenation to (E)-2-methylcrotonoyl-CoA, hydration to 2-methyl-3-hydroxybutyryl-CoA, dehydrogenation to 2-methylacetoacetyl-CoA, and finally a thioester hydrolysis forming acetyl-CoA and propanoyl-CoA [PMID 4150713].
